Curated chemical-gene interactions, Comparative Toxicogenomics Database
Organism: Mus musculus

Interactions in context:
- the compound binds to and results in increased activity of AHR protein (PMID 11790108)

Compound: benzylhydrazine (MeSH C006730)
